Reaction: L-rhamnofuranose = beta-L-rhamnose
Mass and charge balanced.

The same reaction in each source database:
- ModelSEED: beta-L-Rhamnose = L-Rhamnofuranose

Names: R02438

Source identifiers: ModelSEED rxn15339
MetaNetX MNXR173300
